SNF6 (SGD:S000001017)
GO-CAM causal activity model. Organism: Saccharomyces cerevisiae S288C.

Annotated activities:
- SNF6 acts in positive regulation of transcription by RNA polymerase II [PMID 1901413]
- SNF6 acts in positive regulation of transcription by RNA polymerase I [PMID 23437238]
- SNF6 acts in chromatin remodeling [PMID 1459453]
- SNF6 acts in nucleotide-excision repair [PMID 17013386]
- SNF6 acts in maturation of LSU-rRNA [PMID 23437238]
- SNF6 has rDNA binding [PMID 23437238]
Other statements:
- SNF6 (located in cytosol) [PMID 22932476]
- SNF6 (located in nucleus) [PMID 22932476]
- SNF6 (part of SWI/SNF complex) [PMID 8016655]